S-methyl-5-thioribulose 1-phosphate isomerase
Rhea reaction RHEA:57100

Enzyme classification: EC 5.3.3.23, S-methyl-5-thioribulose 1-phosphate isomerase
Equation: 5-(methylsulfanyl)-D-ribulose 1-phosphate = S-methyl-1-thio-D-xylulose 5-phosphate
Left side:
- 5-(methylsulfanyl)-D-ribulose 1-phosphate [S-methyl-5-thio-D-ribulose 1-phosphate(2−)]: CHEBI:58548; formula C6H11O7PS, charge -2; SMILES CSC[C@@H](O)[C@@H](O)C(=O)COP(=O)([O-])[O-]
Right side:
- S-methyl-1-thio-D-xylulose 5-phosphate [1-methylthio-D-xylulose 5-phosphate(2−)]: CHEBI:141466; formula C6H11O7PS, charge -2; SMILES CSCC(=O)[C@@H](O)[C@H](O)COP(=O)([O-])[O-]
Reaction SMILES (left to right): CSC[C@@H](O)[C@@H](O)C(=O)COP(=O)([O-])[O-]>>CSCC(=O)[C@@H](O)[C@H](O)COP(=O)([O-])[O-]
Status: approved, chemically balanced.
Cross-references: MetaCyc RXN-14006

Enzymes curated in Swiss-Prot (1 proteins, 1 organisms):
- Rhodospirillum rubrum (strain ATCC 11170 / ATH 1.1.1 / DSM 467 / LMG 4362 / NCIMB 8255 / S1): rlp, 5-methylthioribulose-1-phosphate isomerase (Q2RSU7; experimental; PMID:18826254)

Literature: PMID:23042035, PMID:18826254, PMID:29636438
